Reaction: Carbamate <=> Ammonia + CO2
KEGG reaction R07316

## Equation
Carbamate <=> Ammonia + CO2

## Compounds
* CO2 (C00011, CO2)
* Ammonia (C00014, NH3)
* Carbamate (C01563, CH3NO2)

## Pathways
* Nitrogen metabolism (map00910)
* Metabolic pathways (map01100)

## Enzymes
* ureidoacrylate amidohydrolase (EC 3.5.1.110)
* guanylurea hydrolase (EC 3.5.1.139)
* 4.3.99.2 Transferred to (EC 4.2.1.104)

## Comment
* spontaneous
* the second step of two-step reaction (see R12625, R09980+R07316 / R12623, R12624+R07316 / R10079, R03546+R07316)

## Cross-references
* RHEA: 15652
